E3 ubiquitin-protein ligase CBL (gene CBL, UniProt P22681, HMDBP07558, locus 11q23.3); also called Casitas B-lineage lymphoma proto-oncogene, Proto-oncogene c-Cbl, RING finger protein 55, Signal transduction protein CBL

Organism: Homo sapiens
EC: 2.3.2.27
Location: Cytoplasm
General function: Involved in signal transducer activity
Specific function: Participates in signal transduction in hematopoietic cells. Adapter protein that functions as a negative regulator of many signaling pathways that start from receptors at the cell surface. Acts as an E3 ubiquitin-protein ligase, which accepts ubiquitin from specific E2 ubiquitin-conjugating enzymes, and then transfers it to substrates promoting their degradation by the proteasome. Recognizes activated receptor tyrosine kinases, including PDGFA, EGF and CSF1, and terminates signaling
Domains: zf-C3HC4 (PF00097), UBA (PF00627), Cbl_N (PF02262), Cbl_N2 (PF02761), Cbl_N3 (PF02762)

Associated metabolites:
Calcium; Adenosine monophosphate; Pyrophosphate; Adenosine triphosphate; Phosphate

Pathways:
Bafetinib Inhibition of BCR-ABL (SMP31699); BCR-ABL Action in CML Pathogenesis (SMP31692); Bosutinib Inhibition of BCR-ABL (SMP31698); Dasatinib Inhibition of BCR-ABL (SMP31696); Imatinib Inhibition of BCR-ABL (SMP31694); Nilotinib Inhibition of BCR-ABL (SMP31697); Ponatinib Inhibition of BCR-ABL (SMP31700)

Gene Ontology:
Component: intracellular membrane-bound organelle; membrane-bound organelle; ubiquitin ligase complex; protein complex; organelle; membrane-bounded organelle; intracellular membrane-bounded organelle; nucleus
Function: cation binding; calcium ion binding; ubiquitin-protein ligase activity; acid-amino acid ligase activity; ligase activity, forming carbon-nitrogen bonds; signal transducer activity; molecular transducer activity; protein binding; ligase activity; zinc ion binding; transition metal ion binding; ion binding; metal ion binding; binding; catalytic activity
Process: intracellular signaling cascade; cellular process; cell surface receptor linked signal transduction; cell surface receptor linked signaling pathway; signaling pathway; signaling; cell communication; macromolecule metabolism; metabolism; physiological process; protein ubiquitination; ubiquitin cycle; protein modification; biopolymer modification; biopolymer metabolism; signal transduction

References:
PMID 15489334, PMID 15592455, PMID 19608861, PMID 19690332, PMID 16964243, PMID 15951569, PMID 19534553, PMID 16094384, PMID 17389395, PMID 10966114, PMID 12522270, PMID 9989826, PMID 7657591, PMID 9535867, PMID 10449770, PMID 11696592, PMID 12477932, PMID 12504111, PMID 2030914, PMID 10514377, PMID 9407100, PMID 12486104, PMID 10374881, PMID 11067845, PMID 11997497, PMID 10078535